Pathway figure: Existing Evidence for the Repurposing of PARP-1 Inhibitors in Rare Demyelinating Diseases
Paper: Existing Evidence for the Repurposing of PARP-1 Inhibitors in Rare Demyelinating Diseases. Marianna Mekhaeil, et al. Cancers (Basel). 2022 Feb;14(3):687. PMC8833351, F1

Caption: PARP-1 signaling in healthy and stressed cells. (A) PARP-1 activation requires NAD+ to catalyse the addition of PAR to itself. This same pathway is also used for PARP-1 to add PAR to DNA repair proteins including DNA ligase II, DNA polymerase, and XRCC1 topoisomerases. (B) Prolonged DNA damage induces over-activation of PARP-1, leading to NAD+ and ATP depletion, which may promote cell necrosis. In addition, some PAR may translocate to the cytosol and bind to mitochondrial receptors, causing the release of AIF, which diffuses to the nucleus and triggers DNA fragmentation. This form of cell death is known as “PARthanatos”. Parts of the figure were generated using images from Servier Medical Art (http://smart.servier.com/ accessed on 15 January 2022).
